Target: ARSJ
Organism: Homo sapiens
Identifier: Q5FYB0
Protein name: Arylsulfatase J

Regulation collected from pathway and interaction resources:
AR (Androgen receptor) regulates transcription of ARSJ [HTRIdb; PMID 20610535]
FOXP3 (Forkhead box protein P3) regulates transcription of ARSJ [HTRIdb; PMID 20554955]

Intercellular roles and location: ecm, intracellular, secreted, transmembrane